Causal activity model. Organism: Homo sapiens.

1. protein-membrane adaptor activity, enabled by LAMTOR1 [PMID 28935770, PMID 29285400]
   input: RRAGA [PMID 28935770, PMID 29285400]; RRAGC [PMID 28935770, PMID 29285400]
   occurs in: lysosomal membrane [PMID 29158492]
   part of: positive regulation of protein localization to lysosome (part of positive regulation of TORC1 signaling (part of cellular response to nutrient levels)) [PMID 28935770]
   directly positively regulates (+) step 5 (RRAGA GTP binding) [PMID 28935770, PMID 29285400]; step 2 (RRAGC GDP binding) [PMID 28935770, PMID 29285400]

2. GDP binding, enabled by RRAGC [PMID 31601708, PMID 31601764]
   occurs in: lysosomal membrane [PMID 31601708]
   part of: positive regulation of TORC1 signaling (part of cellular response to nutrient levels) [PMID 31601708]
   directly positively regulates (+) step 7 (RRAGA protein-membrane adaptor activity) [PMID 31601708, PMID 31601764]; step 6 (RRAGC protein-membrane adaptor activity) [PMID 31601708, PMID 31601764]

3. protein-membrane adaptor activity, enabled by LAMTOR1 [PMID 31001086]
   input: Ragulator complex [PMID 31001086]
   occurs in: lysosomal membrane [PMID 29158492]
   part of: positive regulation of protein localization to lysosome (part of positive regulation of TORC1 signaling (part of cellular response to nutrient levels)) [PMID 31001086]
   directly positively regulates (+) step 4 (Ragulator complex guanyl-nucleotide exchange factor activity) [PMID 31001086]

4. guanyl-nucleotide exchange factor activity, enabled by Ragulator complex [PMID 22980980, PMID 29107538]
   input: RRAGA [PMID 22980980]
   occurs in: lysosomal membrane [PMID 29158492]
   part of: positive regulation of TORC1 signaling (part of cellular response to nutrient levels) [PMID 22980980]
   directly positively regulates (+) step 5 (RRAGA GTP binding) [PMID 22980980, PMID 29107538]

5. GTP binding, enabled by RRAGA [PMID 31601708, PMID 31601764]
   occurs in: lysosomal membrane [PMID 31601764]
   part of: positive regulation of TORC1 signaling (part of cellular response to nutrient levels) [PMID 31601708, PMID 31601764]
   directly positively regulates (+) step 7 (RRAGA protein-membrane adaptor activity) [PMID 31601708, PMID 31601764]; step 6 (RRAGC protein-membrane adaptor activity) [PMID 31601708, PMID 31601764]

6. protein-membrane adaptor activity, enabled by RRAGC [PMID 31601708]
   input: TORC1 complex [PMID 31601708]
   occurs in: lysosomal membrane [PMID 31601708]
   part of: protein localization to lysosome (part of positive regulation of TORC1 signaling (part of cellular response to nutrient levels)) [PMID 31601708]
   directly positively regulates (+) step 8 (RHEB protein serine/threonine kinase activator activity) [PMID 31601708]

7. protein-membrane adaptor activity, enabled by RRAGA [PMID 31601708]
   input: TORC1 complex [PMID 31601708]
   occurs in: lysosomal membrane [PMID 31601708]
   part of: protein localization to lysosome (part of positive regulation of TORC1 signaling (part of cellular response to nutrient levels)) [PMID 31601708]
   directly positively regulates (+) step 8 (RHEB protein serine/threonine kinase activator activity) [PMID 31601708]

8. protein serine/threonine kinase activator activity, enabled by RHEB [PMID 15854902, PMID 29236692]
   input: MTOR [PMID 15854902, PMID 29236692]
   occurs in: lysosomal membrane [PMID 24529379]
   part of: positive regulation of TORC1 signaling (part of cellular response to nutrient levels) [PMID 29236692]
   directly positively regulates (+) step 10 (MTOR protein serine/threonine kinase activity) [PMID 15854902, PMID 29236692]

9. enzyme-substrate adaptor activity, enabled by RPTOR [PMID 12150926]
   input: ULK1 [PMID 19211835, PMID 32561715]
   occurs in: lysosomal membrane [PMID 31601764]
   part of: TORC1 signaling (part of negative regulation of autophagy (part of cellular response to nutrient levels)) [PMID 12150926]
   directly positively regulates (+) step 10 (MTOR protein serine/threonine kinase activity) [PMID 12150926]

10. protein serine/threonine kinase activity, enabled by MTOR [PMID 12087098, PMID 29750193]
   input: ULK1 [PMID 32561715]
   occurs in: lysosomal membrane [PMID 30956113]
   part of: TORC1 signaling (part of negative regulation of autophagy (part of cellular response to nutrient levels)) [PMID 12087098]
   directly negatively regulates (-) step 11 (ULK1 protein serine/threonine kinase activity) [PMID 12087098, PMID 29750193]

11. protein serine/threonine kinase activity, enabled by ULK1 [PMID 25891078]
   input: ATG14 [PMID 27046250]; AMBRA1 [PMID 20921139]; BECN1 [PMID 23685627]
   occurs in: omegasome membrane [PMID 22885598]
   part of: autophagosome assembly [PMID 28890335]

Gene products: AMBRA1, ATG14, BECN1, LAMTOR1, MTOR, RHEB, RPTOR, RRAGA, RRAGC, ULK1

Model: Negative regulation of autophagy via phosphorylation of ULK1 by canonical mTORC1 signaling (Human)